MNXR202940: geranylgeranyl-diphosphate diphosphate-lyase (cyclizing, allokutznerene-formimg)

Reaction: diphosphate + allokutznerene = (2E,6E,10E)-geranylgeranyl diphosphate
Mass and charge balanced.
Compounds:
- diphosphate (MNXM11; chebi:33019), HO7P2, charge -3, SMILES [H]OP(=O)([O-])OP(=O)([O-])[O-]
- allokutznerene (MNXM1401356; chebi:219780), C20H32, charge 0, SMILES CC1=C2C[C@@]3(C)CCC(C)(C)[C@H]3[C@@H]3CC[C@H](C)[C@]23CC1
- (2E,6E,10E)-geranylgeranyl diphosphate (MNXM728266; chebi:58756), C20H33O7P2, charge -3, SMILES CC(C)=CCC/C(C)=C/CC/C(C)=C/CC/C(C)=C/COP(=O)([O-])OP(=O)([O-])[O-]
EC numbers: 4.2.3.224 (allokutznerene synthase)

The same reaction in each source database:
- KEGG R13296 (geranylgeranyl-diphosphate diphosphate-lyase (cyclizing, allokutznerene-formimg)): Geranylgeranyl diphosphate <=> Allokutznerene + Diphosphate
- Rhea 78983: (2E,6E,10E)-geranylgeranyl diphosphate = allokutznerene + diphosphate
